Pathway figure: Role of soluble adenylyl cyclase in mitochondria
Paper: Role of soluble adenylyl cyclase in mitochondria. Federica Valsecchi, et al. Biochim Biophys Acta. ;1842(0):2555-2560. PMC4257896, F1

Caption: sAC converts ATP in cAMP, the ubiquitous second messenger, which is degraded by phosphodiesterase (PDE). sAC is activated by Ca2+ (e.g. overexpression of the mitochondrial calcium uniporter, MCU) and HCO3− originated from the CO2 derived from the krebs cycle spontaneously or by the action of carbonic anhydrase. It was proposed that cAMP activates PKA, leading to phosphorylation of the NDUFS4 subunit of complex I (CI, green line), thereby regulating CI activity. sAC also induces phosphorylation of subunit COXIV-1 of complex IV (blue line), leading to an increase in COX activity, membrane potential (Δψ), O2 consumption and ATP production, without altering ROS level. It needs to be noted that the evidence that PKA is the sAC effector in mitochondria is contradictory and other kinases may be involved. Other OXPHOS complexes are phosphorylated, but whether this involves the mitochondrial sAC-signaling pathway is still unknown. Furthermore, proteins related to TCA cycle, calcium homeostasis, apoptosis, transporters, fatty acid oxidation and β-oxidation are also phosphorylated.
